Dissecting the Crosstalk Between Nrf2 and NFKB Response Pathways in Drug-Induced Toxicity
Dissecting the Crosstalk Between Nrf2 and NF-κB Response Pathways in Drug-Induced Toxicity. Wen Gao, et al. Front Cell Dev Biol. 2021;9:809952. PMC8847224, F4

A systematic schematic of protective agents against drug-induced toxicity via modulating the mutual interference between Nrf2 and NF-κB pathways. The protective candidates improve the antioxidant capacity by activating the Nrf2 pathway and inhibiting the NF-κB-mediated inflammatory response, thereby antagonizing the drug-induced organ toxicity. Specifically, on the one hand, the protective agents directly or indirectly activate the Nrf2 signaling, then prevent IκBα degradation, or increase HO-1 expression to inhibit NF-κB activation, thereby increasing antioxidant defense ability to resist drug-induced toxicity. On the other hand, the protective agents may inhibit the nuclear translocation of NF-κB which activating by drug-induced toxicity to increase the activation of the Nrf2 pathway by increasing ARE gene transcription and Free CBP, and reducing the recruitment of HDAC3 to the ARE region.

Candidate Mus musculus genes, from OCR of the figure and alias matching: Maf, 106821731, Hdac3
